Mitogen-activated protein kinase (MAPK) pathway with BRAF and MEK inhibitor sites of action
Therapeutic options in cutaneous melanoma: latest developments. Rodabe N. Amaria, et al. Ther Adv Med Oncol. 2011 Sep;3(5):245-251. PMC3169931, F1

The mitogen-activated protein kinase (MAPK) pathway with BRAF and MEK inhibitor sites of action. One mechanism of resistance to BRAF inhibition is hypothesized to occur through upregulation of NRAS and CRAF with subsequent evasion of BRAF and thus continued signaling and cell proliferation.

Possible Homo sapiens genes, matched automatically to the figure's text: MAPK1, RAF1, MAP2K1, NRAS, MAP2K2, MAPK3, HRAS, BRAF, KRAS
